Pathway figure: Exploring Ubiquinone Biosynthesis Inhibition as a Strategy for Improving Atovaquone Efficacy in Malaria
Paper: Exploring Ubiquinone Biosynthesis Inhibition as a Strategy for Improving Atovaquone Efficacy in Malaria. I. B. Verdaguer, et al. Antimicrob Agents Chemother. 2021 Apr;65(4):e01516-20. PMC8097429, F1

Caption: Ubiquinone, pyrimidines, and folate metabolism in the malaria parasite. Schematic representation of UQ, folate, and pyrimidine biosynthetic pathways as well as the specific role of UQ in the mitochondrial electron transport system in Plasmodium. The biosynthesis of UQ and folates’ aromatic precursors by the shikimate pathway are also shown. The MEP pathway generates IPP or DMAPP necessary for the formation of longer isoprenic chains by polyprenyl synthases. The previously mentioned biosynthetic pathways are located in different compartments and thus here are represented in a single virtual space. Finally, the UQ biosynthetic pathway and its function in the mitochondria are indicated. UQ functions as an electron carrier for rotenone-insensitive NADH dehydrogenase (Ndh2), dihydroorotate dehydrogenase (DHODH), glycerol 3-phosphate dehydrogenase (G3PDH), succinate dehydrogenase (SDH), malate quinone oxidoreductase, and mitochondrial complex III.
